# (3,4-Dimethoxyphenyl)methanol radical
KEGG compound C21421

[Properties]
  Formula: C9H11O3
  Exact mass: 167.0708
  Mol weight: 167.1818

[Reactions]
  2 (3,4-Dimethoxyphenyl)methanol + Hydrogen peroxide <=> 2 (3,4-Dimethoxyphenyl)methanol radical + 2 H2O (R11502, EC 1.11.1.14)

[Cross-references]
  PubChem: 328082964
